Regulator: GLN3
Species: Saccharomyces cerevisiae S288C
Database: Saccharomyces Genome Database
Regulator gene: YER040W, nitrogen-responsive transcriptional regulator GLN3

Activated targets (2):
- BAT1 (YHR208W), branched-chain-amino-acid transaminase BAT1: Northern assay, branched-chain amino acid biosynthetic process; Northern assay, branched-chain amino acid catabolic process
- BAT2 (YJR148W), branched-chain-amino-acid transaminase BAT2: Northern assay, branched-chain amino acid catabolic process; chromatin immunoprecipitation-qPCR, branched-chain amino acid catabolic process
